# Oligomycin C
KEGG compound C11313

## Properties
Formula: C45H74O10
Exact mass: 774.5282
Mol weight: 775.0631

## Cross-references
CAS: 11052-72-5
PubChem: 13488
ChEBI: 7752
PDB-CCD: EF4[PDBj]
NIKKAJI: J39.564A
